Fluorouracil (part 1 of 2)
Mus musculus, Comparative Toxicogenomics Database, MeSH D005472

Fluorouracil results in decreased expression of protein:
- Actb, Actc1, Cd9, Cdx2, Col1a1, Col2a1, Cripto, Des, Dnmt3b, Eomes, Eras, Fgf5, Fn1, Foxa2, Foxd3, Gal, Gapdh, Hba-x, Iapp, Ifitm1, Ins2, Pdx1, Isl1, Kit, Lama1, Lamb1, Lamc1, Lefty1, Lefty2, Lifr, Mnx1, Myod1, Nes, Neurod1, Nodal, Nog, Nr6a1, Olig2, Podxl, Pou5f1, Raf1, Rest, Sox17, Sox2, Sycp3, T, Tat, Tert, Wt1, Zfp42 (PMID 21296659)
- Gpx4, Nfe2l2, Nqo1 (PMID 35101590)
- Ptgs2, Vasp, Vegfa (PMID 25936796)
- Ifng, Il12b (PMID 15754409)
- Mbp, Tcf7l2 (PMID 25178657)
- Mki67, Olfm4 (PMID 36203040)
- Pcna, Pecam1 (PMID 19272435)
- Bcl2 (PMID 18567086)
- Bcl2l1 (PMID 20844880)
- Ccnd1 (PMID 31288002)
- Flt1 (PMID 18157009)
- Kdr (PMID 39922517)
- Nfkbia (PMID 27194111)

Fluorouracil results in decreased expression of mRNA:
- Abi2, Aurka, Blm, Bub1, Bub1b, Ccnb2, Ccnd2, Ccng2, Cdc25b, Cdc25c, Cdc45, Cdc6, Chek1, Cks2, Fbxo5, Gadd45a, Hdac3, Mad2l1, Mycl, Mycn, Nek2, Orc3, Pecam1, Prc1, Pttg1, Set, Tinf2, Top2a, Tubb3 (PMID 19272435)
- Afp, Cdk1, Hdac7, Mesp1, Myc, Nes, Pnpla6, Vegfa (PMID 26272751)
- Mbp, Olig2, Tcf7l2 (PMID 25178657)
- Ccl2, Col1a1 (PMID 35235860)
- Per1, Per2 (PMID 18329632)
- Mcl1 (PMID 28025107)
- Rgs5 (PMID 18157009)

Fluorouracil results in increased expression of protein:
- Afp, Cd34, Cdh5, Ddx4, Gabrb3, Gfap, Grb7, Hbb-b2, Ifitm2, Igfbp2, Lin28a, Nppa, Pax6, Sst, Syp, Tfcp2l1 (PMID 21296659)
- Aifm1, Bid, Endog, Sod1 (PMID 32270916)
- Casp3, Cdkn1a, Dram1 (PMID 31288002)
- Slc2a2, Slc5a1 (PMID 15986457)
- Bax (PMID 18567086)
- Bcl2l1 (PMID 19116755)
- Becn1 (PMID 28025107)
- Cxcl1 (PMID 27194111)
- Il1b (PMID 20844880)
- Tfrc (PMID 35101590)
- Tnfsf10 (PMID 19106633)
- Trp53 (PMID 16949053)
- Vegfa (PMID 15817675)

Fluorouracil affects the expression of mRNA:
- Casd1, Cbr3, Cdca7, Cyp2s1, Dapk1, Dennd2c, Depdc7, Epb41l3, H1f0, Il18, Kdm4b, Lgr4, Manea, Mlf1, Nfyb, Psmc3ip, Pxmp2, Rab25, Rad51c, Septin9, Stxbp4, Tmem9b, Unc13b, Zcchc18, Zfp518a (PMID 20421339)
- Col1a2, Runx2, Sparc (PMID 24704097)
- Cxcl12, Il7 (PMID 18344199)

Fluorouracil results in increased expression of mRNA:
- Abi1, Ccng1, Cdkn1c, Emp3, Gadd45g, Mtus1, Pwp2, S100a11, Tbrg4, Ywhab (PMID 19272435)
- Cer1, Kdr, Shh, Wnt3 (PMID 26272751)
- Csf2, Il6, Tgfb1, Tnf (PMID 18344199)
- Cdkn1a, Mdm2 (PMID 16949053)
- Cxcl1, Cxcl2 (PMID 27194111)
- Casp3 (PMID 29678497)
- Cxcl12 (PMID 16337237)
- Hif1a (PMID 37338137)
- Id2 (PMID 25178657)
- Il1b (PMID 18523641)
- Slc2a2 (PMID 15986457)
- Tek (PMID 15817675)

Fluorouracil affects the expression of protein:
- Crabp2, Eef1a1, Fgf4, Gata4, Gata6, Gdf3, Krt1, Myf5, Nanog, Nr5a2, Th, Xist (PMID 21296659)
- Mki67 (PMID 36203040)

Fluorouracil results in increased activity of protein:
- Casp3, Casp9 (PMID 28025107)
- Casp8 (PMID 32270916)
- Gpt (PMID 29678497)
- Trp53 (PMID 16949053)

Fluorouracil results in decreased activity of protein:
- Cat, Txnrd1 (PMID 31288002)
- Mmp2 (PMID 35235860)
- Tyms (PMID 29258758)

Fluorouracil results in decreased expression of:
- Afp (PMID 20448262)
- Tyms (PMID 9050858)

Fluorouracil results in increased expression of:
- Fasl (PMID 11196169)
- Hmox1 (PMID 20722640)

Fluorouracil results in increased secretion of protein:
- Il1b, Tlr9 (PMID 32314717)

Fluorouracil results in decreased phosphorylation of protein:
- Akt1 (PMID 30542770)

Fluorouracil results in increased expression of protein modified form:
- Casp3 (PMID 20844880)

Fluorouracil results in increased cleavage of protein:
- Parp1 (PMID 32270916)

Fluorouracil affects the localization of protein:
- Tpp2 (PMID 20643100)

Interactions in context:
- [Fluorouracil co-treated with casticin] results in increased expression of AIFM1 protein (PMID 32270916)
- Fluorouracil inhibits the reaction [Lipopolysaccharides results in increased phosphorylation of AKT1 protein] (PMID 16724238)
- casticin inhibits the reaction [Fluorouracil results in increased expression of BAX protein] (PMID 32270916)
- [Fluorouracil co-treated with Chitosan co-treated with polyaspartate] results in increased expression of BAX protein (PMID 18567086)
- IL1RN protein affects the reaction [Fluorouracil results in increased expression of BAX protein] (PMID 20844880)
- [Fluorouracil co-treated with casticin] results in decreased expression of BCL2 protein (PMID 32270916)
- [Fluorouracil co-treated with Chitosan co-treated with polyaspartate] results in decreased expression of BCL2 protein (PMID 18567086)
- IL1RN protein inhibits the reaction [Fluorouracil results in decreased expression of BCL2 protein] (PMID 20844880)
- 3-methyladenine inhibits the reaction [Fluorouracil results in increased expression of BCL2L1 protein] (PMID 19116755)
- casticin promotes the reaction [Fluorouracil results in decreased expression of BCL2L1 protein] (PMID 32270916)
- Fluorouracil promotes the reaction [casticin results in decreased expression of BCL2L1 protein] (PMID 32270916)
- IL1RN protein inhibits the reaction [Fluorouracil results in decreased expression of BCL2L1 protein] (PMID 20844880)
- Apigenin promotes the reaction [Fluorouracil results in increased expression of BECN1 protein] (PMID 28025107)
- Fluorouracil promotes the reaction [Apigenin results in increased expression of BECN1 protein] (PMID 28025107)
- casticin inhibits the reaction [Fluorouracil results in increased expression of BID protein] (PMID 32270916)
- 3-methyladenine promotes the reaction [Fluorouracil results in increased cleavage of and results in increased activity of CASP3 protein] (PMID 19116755)
- Apigenin promotes the reaction [Fluorouracil results in increased activity of CASP3 protein] (PMID 28025107)
- casticin inhibits the reaction [Fluorouracil results in increased activity of CASP3 protein] (PMID 32270916)
- Fluorouracil promotes the reaction [Apigenin results in increased activity of CASP3 protein] (PMID 28025107)
- Fluorouracil results in increased cleavage of and results in increased activity of CASP3 protein (PMID 19116755)
- IL1RN protein affects the reaction [Fluorouracil results in increased expression of CASP3 protein modified form] (PMID 20844880)
- Apigenin promotes the reaction [Fluorouracil results in increased activity of CASP9 protein] (PMID 28025107)
- casticin promotes the reaction [Fluorouracil results in increased activity of CASP9 protein] (PMID 32270916)
- Fluorouracil promotes the reaction [Apigenin results in increased activity of CASP9 protein] (PMID 28025107)
- Fluorouracil inhibits the reaction [casticin results in increased expression of CAT protein] (PMID 32270916)
- Fluorouracil inhibits the reaction [Diethylnitrosamine results in decreased activity of CAT protein] (PMID 27836789)
- Fluorouracil promotes the reaction [Luteolin results in decreased activity of CAT protein] (PMID 31288002)
- Fluorouracil promotes the reaction [Valsartan results in decreased activity of CAT protein] (PMID 35235860)
- Luteolin promotes the reaction [Fluorouracil results in decreased activity of CAT protein] (PMID 31288002)
- Valsartan promotes the reaction [Fluorouracil results in decreased activity of CAT protein] (PMID 35235860)
- Fluorouracil promotes the reaction [Valsartan results in decreased expression of CCL2 mRNA] (PMID 35235860)
- Valsartan promotes the reaction [Fluorouracil results in decreased expression of CCL2 mRNA] (PMID 35235860)
- Fluorouracil promotes the reaction [Luteolin results in decreased expression of CCND1 protein] (PMID 31288002)
- Luteolin promotes the reaction [Fluorouracil results in decreased expression of CCND1 protein] (PMID 31288002)
- Fluorouracil promotes the reaction [Luteolin results in increased expression of CDKN1A protein] (PMID 31288002)
- Luteolin promotes the reaction [Fluorouracil results in increased expression of CDKN1A protein] (PMID 31288002)
- Fluorouracil promotes the reaction [Valsartan results in decreased expression of COL1A1 mRNA] (PMID 35235860)
- Valsartan promotes the reaction [Fluorouracil results in decreased expression of COL1A1 mRNA] (PMID 35235860)
- CUL4A protein affects the susceptibility to Fluorouracil (PMID 16467204)
- 3-(4-methylphenylsulfonyl)-2-propenenitrile inhibits the reaction [Fluorouracil results in increased expression of CXCL1 mRNA] (PMID 27194111)
- 4-(4-((5-(4,5-dimethyl-2-nitrophenyl)-2-furanyl)methylene)-4,5-dihydro-3-methyl-5-oxo-1H-pyrazol-1-yl)benzoic acid inhibits the reaction [Fluorouracil results in increased expression of CXCL1 mRNA] (PMID 27194111)
- 4-(4-((5-(4,5-dimethyl-2-nitrophenyl)-2-furanyl)methylene)-4,5-dihydro-3-methyl-5-oxo-1H-pyrazol-1-yl)benzoic acid inhibits the reaction [Fluorouracil results in increased expression of CXCL1 protein] (PMID 27194111)
- Bortezomib inhibits the reaction [Fluorouracil results in increased expression of CXCL1 mRNA] (PMID 27194111)
- Curcumin inhibits the reaction [Fluorouracil results in increased expression of CXCL1 mRNA] (PMID 27194111)
- Curcumin inhibits the reaction [Fluorouracil results in increased expression of CXCL1 protein] (PMID 27194111)
- 3-(4-methylphenylsulfonyl)-2-propenenitrile inhibits the reaction [Fluorouracil results in increased expression of CXCL2 mRNA] (PMID 27194111)
- 4-(4-((5-(4,5-dimethyl-2-nitrophenyl)-2-furanyl)methylene)-4,5-dihydro-3-methyl-5-oxo-1H-pyrazol-1-yl)benzoic acid inhibits the reaction [Fluorouracil results in increased expression of CXCL2 mRNA] (PMID 27194111)
- Bortezomib inhibits the reaction [Fluorouracil results in increased expression of CXCL2 mRNA] (PMID 27194111)
- Curcumin inhibits the reaction [Fluorouracil results in increased expression of CXCL2 mRNA] (PMID 27194111)
- DPYD mRNA results in decreased susceptibility to Fluorouracil (PMID 16525674)
- Fluorouracil promotes the reaction [Luteolin results in increased expression of DRAM1 protein] (PMID 31288002)
- Luteolin promotes the reaction [Fluorouracil results in increased expression of DRAM1 protein] (PMID 31288002)
- casticin inhibits the reaction [Fluorouracil results in increased expression of ENDOG protein] (PMID 32270916)
- EPOR gene mutant form affects the susceptibility to Fluorouracil (PMID 16511603)
- FASL results in increased susceptibility to Fluorouracil (PMID 11196169)
- IFNA1 protein promotes the reaction [Fluorouracil results in decreased expression of FLT1 protein] (PMID 18157009)
- GADD45A protein affects the susceptibility to Fluorouracil (PMID 16732331)
- GADD45B protein affects the susceptibility to Fluorouracil (PMID 16732331)
- GAST protein modified form results in decreased susceptibility to Fluorouracil (PMID 16618411)
- GINS1 gene mutant form results in increased susceptibility to Fluorouracil (PMID 18984863)
- GJA1 protein affects the susceptibility to Fluorouracil (PMID 16531325)
- Fluorouracil inhibits the reaction [Diethylnitrosamine results in increased activity of GPT protein] (PMID 27836789)
- Fluorouracil inhibits the reaction [TCF7L2 protein binds to HDAC1 protein] (PMID 25178657)
- [HDAC1 protein co-treated with HDAC2 protein] promotes the reaction [TCF7L2 protein inhibits the reaction [Fluorouracil results in decreased expression of MBP mRNA]] (PMID 25178657)
- [HDAC1 protein co-treated with HDAC2 protein] promotes the reaction [TCF7L2 protein inhibits the reaction [Fluorouracil results in decreased expression of OLIG2 mRNA]] (PMID 25178657)
- Fluorouracil inhibits the reaction [TCF7L2 protein binds to HDAC2 protein] (PMID 25178657)
- HTATIP2 protein results in increased susceptibility to Fluorouracil (PMID 16799960)
- ID2 protein affects the susceptibility to Fluorouracil (PMID 15016739)
- IFNA1 protein promotes the reaction [Fluorouracil results in decreased expression of RGS5 mRNA] (PMID 18157009)
- LCS101 inhibits the reaction [Fluorouracil results in decreased expression of IFNG protein] (PMID 23637542)
- [Cyclophosphamide co-treated with Methotrexate co-treated with Fluorouracil] results in decreased expression of IL10 protein (PMID 31651976)
- [Cyclophosphamide co-treated with Methotrexate co-treated with Fluorouracil] results in decreased expression of IL1A protein (PMID 31651976)
- [Cyclophosphamide co-treated with Methotrexate co-treated with Fluorouracil] results in decreased expression of IL1B protein (PMID 31651976)
- Hydroxychloroquine inhibits the reaction [Fluorouracil results in increased secretion of IL1B protein] (PMID 32314717)
- [Cyclophosphamide co-treated with Methotrexate co-treated with Fluorouracil] results in decreased expression of IL3 protein (PMID 31651976)
- Fluorouracil promotes the reaction [Valsartan results in decreased secretion of IL6 protein] (PMID 35235860)
- IRGM1 protein affects the susceptibility to Fluorouracil (PMID 18371424)
- KIT protein mutant form affects the susceptibility to Fluorouracil (PMID 19100679)
- KMT2E protein affects the susceptibility to Fluorouracil (PMID 18818388)
- LCMT2 results in increased susceptibility to Fluorouracil (PMID 9359698)
- LCMT2 results in increased susceptibility to [pyrrolidine dithiocarbamic acid co-treated with Fluorouracil] (PMID 9359698)
- MBD4 protein results in increased metabolism of Fluorouracil (PMID 16885370)
- TCF7L2 protein inhibits the reaction [Fluorouracil results in decreased expression of MBP mRNA] (PMID 25178657)
- Apigenin promotes the reaction [Fluorouracil results in decreased expression of MCL1 mRNA] (PMID 28025107)
- Fluorouracil promotes the reaction [Apigenin results in decreased expression of MCL1 mRNA] (PMID 28025107)
- Fluorouracil promotes the reaction [Valsartan results in decreased activity of MMP2 protein] (PMID 35235860)
- Valsartan promotes the reaction [Fluorouracil results in decreased activity of MMP2 protein] (PMID 35235860)
- Fluorouracil promotes the reaction [Valsartan results in decreased activity of MMP9 protein] (PMID 35235860)
- MYB protein affects the susceptibility to Fluorouracil (PMID 15235111)
- NFE2L2 results in decreased susceptibility to Fluorouracil (PMID 20722640)
- Curcumin inhibits the reaction [Fluorouracil results in decreased expression of NFKBIA protein] (PMID 27194111)
- Fluorouracil inhibits the reaction [Lipopolysaccharides results in increased expression of NOS2 mRNA] (PMID 16724238)
- Fluorouracil inhibits the reaction [Lipopolysaccharides results in increased expression of NOS2 protein] (PMID 16724238)
- Fluorouracil results in increased expression of and results in increased activity of NOS2 protein (PMID 18069768)
- NT5C1A protein results in decreased susceptibility to Fluorouracil (PMID 16362297)
- NT5C1A protein results in decreased susceptibility to [Fluorouracil co-treated with Cladribine] (PMID 16362297)
- TCF7L2 protein inhibits the reaction [Fluorouracil results in decreased expression of OLIG2 mRNA] (PMID 25178657)
- 3-methyladenine promotes the reaction [Fluorouracil results in increased cleavage of and results in increased activity of PARP1 protein] (PMID 19116755)
- Fluorouracil results in increased cleavage of and results in increased activity of PARP1 protein (PMID 19116755)
- Probucol inhibits the reaction [Fluorouracil results in decreased expression of PCNA protein] (PMID 19272435)
- Probucol inhibits the reaction [Fluorouracil results in decreased expression of PECAM1 mRNA] (PMID 19272435)
- Probucol inhibits the reaction [Fluorouracil results in decreased expression of PECAM1 protein] (PMID 19272435)
- Fluorouracil promotes the reaction [Resveratrol results in decreased expression of PTGS2 protein] (PMID 25936796)
- Resveratrol promotes the reaction [Fluorouracil results in decreased expression of PTGS2 protein] (PMID 25936796)
- RB1 protein affects the susceptibility to Fluorouracil (PMID 15064736)
- Fluorouracil inhibits the reaction [Lipopolysaccharides affects the localization of RELA protein] (PMID 16724238)
- SLC22A8 protein results in increased transport of Fluorouracil (PMID 15100168)
- Fluorouracil promotes the reaction [SLC2A2 protein results in increased uptake of 3-O-Methylglucose] (PMID 15986457)
- Phloretin inhibits the reaction [Fluorouracil promotes the reaction [SLC2A2 protein results in increased uptake of 3-O-Methylglucose]] (PMID 15986457)
- casticin promotes the reaction [Fluorouracil results in increased expression of SOD1 protein] (PMID 32270916)
- Fluorouracil promotes the reaction [casticin results in increased expression of SOD1 protein] (PMID 32270916)
- TGFB2 gene polymorphism results in decreased susceptibility to Fluorouracil (PMID 18941179)
- Hydroxychloroquine inhibits the reaction [Fluorouracil results in increased secretion of TLR9 protein] (PMID 32314717)
- [Cyclophosphamide co-treated with Methotrexate co-treated with Fluorouracil] results in decreased expression of TNF protein (PMID 31651976)
- TNFRSF10B protein results in increased susceptibility to Fluorouracil (PMID 15374982)
- Fluorouracil promotes the reaction [Luteolin results in increased expression of TRP53 protein] (PMID 31288002)
- Luteolin promotes the reaction [Fluorouracil results in increased expression of TRP53 protein] (PMID 31288002)
- TRP53 results in increased susceptibility to Fluorouracil (PMID 9050858)
- TYMP mRNA results in decreased susceptibility to Fluorouracil (PMID 16525674)
- [Fluorouracil results in decreased activity of TYMS protein] which results in decreased abundance of Thymidine Monophosphate (PMID 29258758)
- [Fluorouracil results in decreased activity of TYMS protein] which results in increased abundance of 2'-deoxyuridylic acid (PMID 29258758)
- Leucovorin promotes the reaction [Fluorouracil results in decreased expression of TYMS] (PMID 9050858)
- Thymidine inhibits the reaction [Fluorouracil results in decreased expression of TYMS] (PMID 9050858)
- UPP1 protein affects the susceptibility to Fluorouracil (PMID 15772079)
- [UPP1 protein results in increased metabolism of Uridine] which affects the susceptibility to Fluorouracil (PMID 15772079)
- Fluorouracil promotes the reaction [Resveratrol results in decreased expression of VASP protein] (PMID 25936796)
- Resveratrol promotes the reaction [Fluorouracil results in decreased expression of VASP protein] (PMID 25936796)
- Fluorouracil promotes the reaction [Resveratrol results in decreased expression of VEGFA protein] (PMID 25936796)
- Fluorouracil promotes the reaction [Valsartan results in decreased expression of VEGFA mRNA] (PMID 35235860)
- Resveratrol promotes the reaction [Fluorouracil results in decreased expression of VEGFA protein] (PMID 25936796)
- Valsartan promotes the reaction [Fluorouracil results in decreased expression of VEGFA mRNA] (PMID 35235860)
- XAF1 protein results in increased susceptibility to Fluorouracil (PMID 18544999)

Effects on cell and tissue processes:
- [[EGF protein co-treated with Oncostatin M co-treated with Dexamethasone co-treated with Niacinamide co-treated with Ascorbic Acid] affects the reaction [[HGF protein co-treated with Dimethyl Sulfoxide co-treated with Butyric Acid] results in increased hepatocyte differentiation]] affects the reaction [Fluorouracil affects alkaline phosphatase activity], in Embryonic Stem Cells (PMID 23108452)
- Fluorouracil inhibits the reaction [Diethylnitrosamine results in increased alkaline phosphatase activity], in Serum (PMID 27836789)
- [Fluorouracil affects regulation of timing of anagen] which results in decreased anagen, in Hair Follicle (PMID 39922517)
- [Cyclophosphamide co-treated with Methotrexate co-treated with Fluorouracil] results in decreased apical dendrite arborization, in CA1 Region, Hippocampal, CA3 Region, Hippocampal (PMID 31651976)
- 3-methyladenine promotes the reaction [Fluorouracil results in increased apoptotic DNA fragmentation], in Colon, Cell Line, Tumor (PMID 19116755)
- Fluorouracil results in increased apoptotic DNA fragmentation, in Colon, Cell Line, Tumor (PMID 19116755)
- 3-methyladenine promotes the reaction [Fluorouracil results in increased apoptotic process], in Colon, Cell Line, Tumor (PMID 19116755)
- casticin promotes the reaction [[Fluorouracil results in increased apoptotic process] which results in increased expression of ANXA5 protein], in Blood, Cell Line, Tumor (PMID 32270916)
- Fluorouracil inhibits the reaction [[casticin results in increased apoptotic process] which results in increased expression of ANXA5 protein], in Blood, Cell Line, Tumor (PMID 32270916)
- Fluorouracil promotes the reaction [Vitamin E results in increased apoptotic process], in Colon, Tumor Cells, Cultured (PMID 9359698)
- Fluorouracil results in increased apoptotic process, in Colon (PMID 36203040)
- Fluorouracil results in increased apoptotic process, in Colon, Tumor Cells, Cultured (PMID 9359698)
- Fluorouracil results in increased apoptotic process (PMID 11478694)
- Fluorouracil results in increased apoptotic process, in Intestine, Small (PMID 20844880)
- Fluorouracil results in increased apoptotic process, in Colon, Cell Line, Tumor (PMID 19116755)
- Fluorouracil results in increased apoptotic process, in Thymocytes (PMID 11196169)
- Fluorouracil results in increased apoptotic process, in Neuroglia, Cell Line, Tumor (PMID 15087029)
- Fluorouracil results in increased apoptotic process, in Intestines, Epithelial Cells (PMID 10611156, 9050858)
- Fluorouracil results in increased apoptotic process, in Blood, Cell Line, Tumor (PMID 32270916)
- Fluorouracil results in increased apoptotic process, in Jejunum (PMID 36203040)
- [Fluorouracil results in increased apoptotic process] which results in increased expression of ANXA5 protein, in Blood, Cell Line, Tumor (PMID 32270916)
- IL1RN protein inhibits the reaction [Fluorouracil results in increased apoptotic process], in Intestine, Small (PMID 20844880)
- pyrrolidine dithiocarbamic acid inhibits the reaction [Fluorouracil results in increased apoptotic process], in Colon, Epithelial Cells (PMID 10611156)
- Uridine inhibits the reaction [Fluorouracil results in increased apoptotic process], in Intestines, Epithelial Cells (PMID 9050858)
- Fluorouracil affects ATP metabolic process, in Intestines, Organoids (PMID 36203040)
- [Fluorouracil affects ATP metabolic process] which results in increased abundance of Adenosine Triphosphate, in Intestines, Organoids (PMID 36203040)
- Fluorouracil results in increased autophagy, in Colon, Cell Line, Tumor (PMID 19116755)
- [Cyclophosphamide co-treated with Methotrexate co-treated with Fluorouracil] results in decreased basal dendrite arborization, in CA1 Region, Hippocampal, CA3 Region, Hippocampal (PMID 31651976)
- Fluorouracil affects cardiac muscle cell differentiation, in Embryonic Stem Cells (PMID 24704097)
- Deoxycytidine inhibits the reaction [Fluorouracil results in decreased cell cycle], in Blood Cells, Cell Line, Tumor (PMID 9299594)
- Fluorouracil results in decreased cell cycle, in Blood Cells, Cell Line, Tumor (PMID 9299594)
